GD2 (cpd03655) in ModelSEED biochemistry

formula C61H101N4O34R, charge -2, mass 1434.0; SMILES *C(=O)N[C@@H](CO[C@@H]1O[C@H](CO)[C@@H](O[C@@H]2O[C@H](CO)[C@H](O[C@@H]3O[C@H](CO)[C@H](O)[C@H](O)[C@H]3NC(C)=O)[C@H](O[C@@]3(C(=O)[O-])C[C@H](O)[C@@H](NC(C)=O)[C@H]([C@H](O)[C@@H](CO)O[C@]4(C(=O)[O-])C[C@H](O)[C@@H](NC(C)=O)[C@H]([C@H](O)[C@H](O)CO)O4)O3)[C@H]2O)[C@H](O)[C@H]1O)[C@H](O)/C=C/CCCCCCCCCCCCC

Synonyms: GalNAc-beta1->4(NeuAc-alpha2->8NeuAc2->3)Gal-beta1->4Glc-beta1- >1'Cer; GalNAc-beta1->4(NeuAc-alpha2->8NeuAc2->3)Gal-beta1->4Glc-beta1->1'Cer; GalNAc-beta1->4(NeuAc-alpha2->8NeuAc2->3)LacCer

KEGG C06134, G00114

Formed in:
- UDP-N-acetyl-D-galactosamine + GD3 <=> UDP + H+ + GD2 (rxn03459, EC 2.4.1.92)
- CMP-N-acetylneuraminate + GM2 <=> CMP + H+ + GD2 (rxn06750, EC 2.4.99.8)
Consumed in:
- UDP-galactose + GD2 <=> UDP + H+ + GD1b (rxn03460, EC 2.4.1.62)